Pathway: nitric oxide reduction
Organism: Klebsiella pneumoniae subsp. pneumoniae (strain ATCC 700721 / MGH 78578)

Class: Nitrogen metabolism

Member: Anaerobic nitric oxide reductase transcription regulator NorR, gene norR (KPN78578_29840), UniProt A6TCX4
  Function: Required for the expression of anaerobic nitric oxide (NO) reductase, acts as a transcriptional activator for at least the norVW operon. Activation also requires sigma-54.
  Evidence for the pathway: by sequence model
Member: Anaerobic nitric oxide reductase flavorubredoxin, gene norV (KPN78578_29850), UniProt A6TCX5
  Cofactors: Fe cation, FMN
  Location: Cytoplasm
  Function: Anaerobic nitric oxide reductase; uses NADH to detoxify nitric oxide (NO), protecting several 4Fe-4S NO-sensitive enzymes. Has at least 2 reductase partners, only one of which (NorW, flavorubredoxin reductase) has been identified. NO probably binds to the di-iron center; electrons enter from the NorW at rubredoxin and are transferred sequentially to the FMN center and the di-iron center. Also able to function as an aerobic oxygen reductase.
  Evidence for the pathway: by sequence model
Member: Nitric oxide reductase FlRd-NAD(+) reductase, gene norW (KPN78578_29860), UniProt A6TCX6, EC 1.18.1.-
  2 reduced [nitric oxide reductase rubredoxin domain] + NAD(+) + H(+) = 2 oxidized [nitric oxide reductase rubredoxin domain] + NADH [RHEA:42960]
  Cofactors: FAD
  Location: Cytoplasm
  Function: One of at least two accessory proteins for anaerobic nitric oxide (NO) reductase. Reduces the rubredoxin moiety of NO reductase.
  Evidence for the pathway: by sequence model
